M_Methylacrylyl_CoA (cpd16267) in ModelSEED biochemistry

formula C25H37N7O17P3S, charge -3, mass 832.0

BiGG 2mp2coa

Formed in:
- FAD + M_Isobutyryl_CoA <=> FADH2 + M_Methylacrylyl_CoA (rxn11390)
Consumed in:
- H2O + M_Methylacrylyl_CoA <=> M_3_Hydroxy_isobutyryl_CoA (rxn11391)